USP2: pathway-derived functional interactions
Reactome functional interaction network. Organism: Homo sapiens.

USP2 is acted on by [expression control] CTCF.
USP2 is functionally linked, without direction, to [same complex, shared input] MDM2, MDM4.